Reaction: NADH (MNXM10) + H(+) (MNXM1) + O2 (MNXM735438) + toluene (MNXM889) = 2-hydroxytoluene (MNXM5247) + NAD(+) (MNXM8) + H2O (WATER)
Mass and charge balanced.
Compounds:
- NADH (MNXM10; chebi:57945), C21H27N7O14P2, charge -2, SMILES NC(=O)C1=CN([C@@H]2O[C@H](COP(=O)([O-])OP(=O)([O-])OC[C@H]3O[C@@H](N4C=NC5=C4N=CN=C5N)[C@H](O)[C@@H]3O)[C@@H](O)[C@H]2O)C=CC1
- H(+) (MNXM1; mnx:PROTON), H, charge 1, SMILES [H+]
- O2 (MNXM735438; chebi:15379), O2, charge 0, SMILES O=O
- toluene (MNXM889; chebi:17578), C7H8, charge 0, SMILES CC1=CC=CC=C1
- 2-hydroxytoluene (MNXM5247; chebi:28054), C7H8O, charge 0, SMILES CC1=CC=CC=C1O
- NAD(+) (MNXM8; chebi:57540), C21H26N7O14P2, charge -1, SMILES NC(=O)C1=CC=C[N+]([C@@H]2O[C@H](COP(=O)([O-])OP(=O)([O-])OC[C@H]3O[C@@H](N4C=NC5=C4N=CN=C5N)[C@H](O)[C@@H]3O)[C@@H](O)[C@H]2O)=C1
- H2O (WATER; mnx:WATER), H2O, charge 0, SMILES [H]O[H]

The same reaction in each source database:
- KEGG: Toluene + Oxygen + NADH + H+ <=> o-Cresol + NAD+ + H2O
- MetaCyc: H+ + toluene + dioxygen + NADH => 2-methylphenol + H2O + NAD+
- Rhea: toluene + NADH + O2 + H(+) = 2-hydroxytoluene + NAD(+) + H2O
- ModelSEED: NADH + O2 + H+ + Toluol = H2O + NAD + o-Cresol

Names: toluene,NADH:oxygen oxidoreductase (2,3-dihydroxylating); toluene-2-monooxygenase; TOLUENE-2-MONOOXYGENASE-RXN.c; toluene 2-monooxygenase
EC numbers: 1.14.13.-; 1.14.13.243 (toluene 2-monooxygenase)
Source identifiers: KEGG R03560, MetaCyc TOLUENE-2-MONOOXYGENASE-RXN, Rhea 20349, ModelSEED rxn27335
MetaNetX MNXR148232
